# (R)-YNT-3708
Type: synthetic organic

Targets:
OX1 receptor [HCRTR1] (agonist, selective; pEC50 8.1; human; PMID 37043436)
OX2 receptor [HCRTR2] (agonist; pEC50 6.8; human; PMID 37043436)